oscp1a (ZFIN:ZDB-GENE-080204-2)
Organism: Danio rerio
Type: Gene Ontology causal activity model

Annotated activities:
- oscp1a has no recorded molecular function [no data found: GO_REF:0000015]
- oscp1a acts causally upstream of or within cilium assembly [mutant phenotype: PMID 31095607]
Other statements:
- oscp1a has no recorded location [no data found: GO_REF:0000015]